LIM domain-containing protein ajuba (gene AJUBA, UniProt Q96IF1, HMDBP14098)

Organism: Homo sapiens
Specific function: Adapter or scaffold protein which participates in the assembly of numerous protein complexes and is involved in several cellular processes such as cell fate determination, cytoskeletal organization, repression of gene transcription, mitosis, cell-cell adhesion, cell differentiation, proliferation and migration. Contributes to the linking and/or strengthening of epithelia cell-cell junctions in part by linking adhesive receptors to the actin cytoskeleton. May be involved in signal transduction from cell adhesion sites to the nucleus. Plays an important role in regulation of the kinase activity of AURKA for mitotic commitment. Also a component of the IL-1 signaling pathway modulating IL-1-induced NFKB1 activation by influencing the assembly and activity of the PRKCZ-SQSTM1-TRAF6 multiprotein signaling complex. Functions as an HDAC-dependent corepressor for a subset of GFI1 target genes. Acts as a transcriptional corepressor for SNAI1 and SNAI2/SLUG-dependent repression of E-cadherin transcription. Acts as a hypoxic regulator by bridging an association between the prolyl hydroxylases and VHL enabling efficient degradation of HIF1A. Positively regulates microRNA (miRNA)-mediated gene silencing. Negatively regulates the Hippo signaling pathway and antagonizes phosphorylation of YAP1.
Domains: LIM (PF00412)

Associated metabolites:
Prolyl

Pathways:
Hippo signaling pathway (map04390); Hippo signaling pathway - multiple species (map04392)

Gene Ontology:
Biological process: negative regulation of kinase activity; positive regulation of MAP kinase activity; cellular protein localization; glycerophospholipid biosynthetic process; regulation of cell migration; G2/M transition of mitotic cell cycle; focal adhesion assembly; lamellipodium assembly; cytoskeleton organization; positive regulation of protein complex assembly; positive regulation of I-kappaB kinase/NF-kappaB cascade; calcium-dependent cell-cell adhesion; negative regulation of transcription from RNA polymerase II promoter; regulation of GTPase activity; positive regulation of gene silencing by miRNA; response to hypoxia; gene silencing by miRNA; regulation of transcription, DNA-dependent; negative regulation of hippo signaling; positive regulation of cellular biosynthetic process; regulation of cellular response to hypoxia; wound healing, spreading of epidermal cells
Cellular component: focal adhesion; microtubule organizing center; adherens junction; plasma membrane; nucleus; Golgi apparatus; nucleoplasm; transcription factor complex; cytoplasmic mRNA processing body; cytosol; cell-cell junction; lamellipodium
Molecular function: chromatin binding; actin filament binding; alpha-catenin binding; transcription corepressor activity; metal ion binding

References:
PMID 14702039, PMID 15489334, PMID 18669648, PMID 18691976, PMID 17081983, PMID 12508121, PMID 16413547, PMID 20068231, PMID 23186163, PMID 24275569, PMID 21406692, PMID 18331720, PMID 20303269, PMID 20616046, PMID 22286099, PMID 13678582, PMID 12417594, PMID 15870274, PMID 17909014, PMID 18805794